somaliensene B synthase
Rhea reaction RHEA:78283

Enzyme classification: EC 4.2.3.217, somaliensene B synthase
Equation: (2E,6E,10E,14E)-geranylfarnesyl diphosphate = (-)-somaliensene B + diphosphate
Left side:
- (2E,6E,10E,14E)-geranylfarnesyl diphosphate [all-trans-pentaprenyl diphosphate(3−)]: CHEBI:57907; formula C25H41O7P2, charge -3; SMILES CC(C)=CCC/C(C)=C/CC/C(C)=C/CC/C(C)=C/CC/C(C)=C/COP(=O)([O-])OP(=O)([O-])[O-]
Right side:
- (-)-somaliensene B [(−)-somaliensene B]: CHEBI:209277; formula C25H40, charge 0; SMILES C=C(CC/C=C(\C)CC/C=C(\C)CCC=C(C)C)[C@@H]1CC=C(C)CC1
- diphosphate [diphosphate(3−)]: CHEBI:33019; formula HO7P2, charge -3; SMILES O=P([O-])([O-])OP(=O)([O-])O
Reaction SMILES (left to right): CC(C)=CCC/C(C)=C/CC/C(C)=C/CC/C(C)=C/CC/C(C)=C/COP(=O)([O-])OP(=O)([O-])[O-]>>C=C(CC/C=C(\C)CC/C=C(\C)CCC=C(C)C)[C@@H]1CC=C(C)CC1.O=P([O-])([O-])OP(=O)([O-])O
Status: approved, chemically balanced.
Cross-references: MetaCyc RXN-24174; KEGG R13232

Enzymes curated in Swiss-Prot (1 proteins, 1 organisms):
- Streptomyces somaliensis (strain ATCC 33201 / DSM 40738 / JCM 12659 / KCTC 9044 / NCTC 11332 / NRRL B-12077 / IP 733): stsC, Somaliensene A/B synthase (P0DXD5; physiological direction left-to-right; experimental; PMID:29553734)

Literature: PMID:29553734
